Organism: multiple species (generic pathway) (part 1 of 2)

Steps (the source gives no order; links and order are inferred where one step's product is used by another), forming a cycle whose starting point here is arbitrary, 378 in all:

Step 1. State transition
Equation: Preprogastrin @ER -> Progastrin @ER - Golgi
Catalysed by: Signal peptidase
Followed by: step 2

Step 2. State transition
Equation: Progastrin @ER - Golgi -> Progastrin @Golgi
Catalysed by: Carboxypeptidase E
Where:
  Carboxypeptidase E: any of CPE
Followed by: step 3

Step 3. State transition
Equation: Progastrin @Golgi -> G34-Gly
Catalysed by: Prohormone convertase
Where:
  G34-Gly: any of GAST
Followed by: step 4, step 6

Step 4. State transition
Equation: G34-Gly -> G17 - Gly
Catalysed by: Prohormone convertase
Where:
  G17 - Gly: any of GAST
Followed by: step 5

Step 5. State transition
Equation: G17 - Gly -> G17 {active}
Catalysed by: PAM
Where:
  G17: any of GAST
Followed by: step 8

Step 6. State transition
Equation: G34-Gly -> G34
Catalysed by: PAM
Where:
  G34: any of GAST
Followed by: step 7

Step 7. State transition
Equation: G34 -> G17 {active}
Catalysed by: Prohormone convertase
Followed by: step 8

Step 8. Heterodimer association
Equation: G17 {active} + CCK2R -> CCK2R {active}
Where:
  CCK2R: any of CCKBR
Followed by: step 13, step 21, step 9, step 20, step 17, step 24, step 46, step 86, step 174

Step 9. Heterodimer association
Equation: CCK2R {active} + Beta-arrestin-1/2 -> active CCK2R/beta-arrestin complex
Catalysed by: RGS2
Where:
  Beta-arrestin-1/2: any of GAST, ARRB2
  active CCK2R/beta-arrestin complex = complex of Beta-arrestin-1/2, G17 {active}, CCK2R {active}
  RGS2: any of RGS2
Followed by: step 10

Step 10. Transport
Equation: active CCK2R/beta-arrestin complex -> active CCK2R/Beta-arrestin complex
Catalysed by: AP2M1 | Dynamin
Where:
  active CCK2R/Beta-arrestin complex = complex of G17 {active}, Beta-arrestin-1/2, CCK2R {active}
  AP2M1: any of AP2M1
  Dynamin: any of DNM1
Followed by: step 11

Step 11. Truncation
Equation: active CCK2R/Beta-arrestin complex -> G17 {active} + CCK2R
Followed by: step 12, step 28

Step 12. Transport
Equation: CCK2R -> CCK2R
Followed by: step 8

Step 13. State transition
Equation: Atypical PKC -> Atypical PKC {active}
Catalysed by: CCK2R {active}
Followed by: step 14, step 15

Step 14. Known transition omitted
Equation: Atypical PKC {active} -> PKC {active}
Followed by: step 180, step 57, step 107, step 102, step 104, step 59, step 58, step 60

Step 15. Known transition omitted
Equation: Atypical PKC {active} -> PKCzeta
Followed by: step 16

Step 16. State transition
Equation: PKCzeta -> PKCzeta {active}

Step 17. Unknown transition
Equation: CCK2R {active} -> TRAF6
Where:
  TRAF6: any of TRAF6
Followed by: step 18

Step 18. State transition
Equation: TAK1 -> TAK1 {active}
Catalysed by: TRAF6
Where:
  TAK1: any of NR2C2
Followed by: step 19

Step 19. State transition
Equation: MAP3K14 -> MAP3K14 {active}
Catalysed by: TAK1 {active}
Where:
  MAP3K14: any of MAP3K14
Followed by: step 50

Step 20. State transition
Equation: SHP-2 -> SHP-2 {active}
Catalysed by: CCK2R {active}
Where:
  SHP-2: any of PTPN11
Followed by: step 97, step 89

Step 21. State transition
Equation: PLA2 -> PLA2
Catalysed by: CCK2R {active}
Where:
  PLA2: any of PLA2G4A
Followed by: step 22

Step 22. Transport
Equation: PLA2 -> PLA2 {active}
Positive regulators: Gbeta
Followed by: step 23

Step 23. State transition
Equation: Phospholipid -> AA
Catalysed by: PLA2 {active}
Followed by: step 95

Step 24. State transition
Equation: MAP2K5 -> MAP2K5 {active}
Catalysed by: CCK2R {active}
Where:
  MAP2K5: any of MAP2K5
Followed by: step 25

Step 25. State transition
Equation: MAPK7 -> MAPK7 {active}
Catalysed by: MAP2K5 {active}
Where:
  MAPK7: any of MAPK7
Followed by: step 26

Step 26. State transition
Equation: MAPK7 {active} -> 2 MAPK7 {active}
Where:
  MAPK7 {active} (as a complex) = complex of MAPK7 {active}
Followed by: step 27

Step 27. Transport
Equation: 2 MAPK7 {active} -> 2 MAPK7 {active}
Followed by: step 149

Step 28. Unknown transition
Equation: G17 {active} -> s21

Step 29. Transport
Equation: CCK1R (active) -> CCK-CCK1R
Where:
  CCK1R (active) = complex of CCK1R {active}, CCK {active}
  CCK: any of CCK
  CCK-CCK1R = complex of CCK1R, CCK {active}
Followed by: step 30

Step 30. Dissociation
Equation: CCK-CCK1R -> CCK1R + CCK {active}
Followed by: step 98, step 31

Step 31. Heterodimer association
Equation: CCK1R + CCK {active} -> CCK1R (active)
Followed by: step 29, step 32, step 60

Step 32. Known transition omitted
Equation: CCK1R (active) <=> CCK1R {active}
Followed by: step 33, step 81, step 138, step 151, step 88, step 85

Step 33. Dissociation
Equation: G Protein complex + GTP -> Gbeta/gamma + GDP + Galpha q complex
Catalysed by: CCK1R {active}
Where:
  G Protein complex = complex of Galpha q, Gbeta, GDP, Ggamma
  Gbeta/gamma = complex of Gbeta, Ggamma
  Galpha q complex = complex of Galpha q, GTP
Followed by: step 77, step 76, step 34, step 86, step 43, step 35

Step 34. Heterodimer association
Equation: Gbeta/gamma + Galpha q complex -> Pi + G Protein complex
Catalysed by: RGS2
Followed by: step 33

Step 35. State transition
Equation: PLCbeta -> PLCbeta {active}
Catalysed by: Galpha q complex
Followed by: step 36

Step 36. Dissociation
Equation: PI4,5-P2 -> DAG + IP3
Catalysed by: PLCbeta {active} | PLCgamma1 {active}
Where:
  PLCgamma1: any of PLCG1
Followed by: step 37, step 318, step 39

Step 37. State transition
Equation: Novel PKC -> Novel PKC {active}
Positive regulators: DAG
Followed by: step 38, step 63, step 48, step 55, step 52

Step 38. Known transition omitted
Equation: Novel PKC {active} -> PKCtheta
Where:
  PKCtheta: any of PRKCQ
Followed by: step 42

Step 39. State transition
Equation: Conventional PKC -> Conventional PKC {active}
Positive regulators: DAG | Ca2+
Followed by: step 73, step 70, step 40, step 56

Step 40. Known transition omitted
Equation: Conventional PKC {active} -> PKCalpha
Where:
  PKCalpha: any of PRKCA
Followed by: step 142, step 41

Step 41. State transition
Equation: PKCalpha -> PKCalpha {active}
Followed by: step 102, step 65, step 131, step 104, step 43, step 42

Step 42. State transition
Equation: PKCtheta -> PKCtheta {active}
Inhibitors (-): PKCalpha {active}
Followed by: step 47, step 57, step 43, step 187

Step 43. State transition
Equation: SRC @Galphaq -> SRC @Galphaq {active}
Catalysed by: Galpha q complex | SRC @Galphaq | PKCalpha {active} | PKCtheta {active}
Where:
  SRC @Galphaq: any of SRC
Followed by: step 72, step 109, step 107, step 54, step 102, step 61, step 104, step 74, step 75, step 44

Step 44. Known transition omitted
Equation: SRC @Galphaq {active} -> p60 SRC {active}
Where:
  p60 SRC: any of SRC
Followed by: step 228, step 45, step 46

Step 45. Known transition omitted
Equation: p60 SRC {active} -> SRC @Galphaq {active}
Followed by: step 72, step 109, step 107, step 54, step 102, step 61, step 104, step 74, step 75, step 44

Step 46. State transition
Equation: PLCgamma1 -> PLCgamma1 {active}
Catalysed by: p60 SRC {active}
Positive regulators: CCK2R {active}
Followed by: step 36

Step 47. State transition
Equation: FAK2 -> FAK2 {active}
Catalysed by: PKCtheta {active}
Where:
  FAK2: any of PTK2B
Followed by: step 109

Step 48. Known transition omitted
Equation: Novel PKC {active} -> PKCdelta
Where:
  PKCdelta: any of PRKCD
Followed by: step 49

Step 49. State transition
Equation: PKCdelta -> PKCdelta {active}
Followed by: step 57, step 102, step 104, step 50

Step 50. State transition
Equation: IkB kinase complex -> IkB kinase complex {active}
Catalysed by: PKCdelta {active} | MAP3K14 {active}
Where:
  IkB kinase complex = complex of IKKalpha, IKKgamma, IKKbeta
  IkB kinase complex {active} = complex of IKKgamma, IKKalpha, IKKbeta
Followed by: step 51

Step 51. State transition
Equation: NFKB1-RelA-IKB complex -> NFKB1-RELA-IKB complex
Catalysed by: IkB kinase complex {active}
Where:
  NFKB1-RelA-IKB complex = complex of IKBalpha {active}, NFKB/RELA heterodimer
  IKBalpha: any of NFKBIA
  NFKB/RELA heterodimer = complex of NFKB1 (p50), RELA (p65)
  NFKB1-RELA-IKB complex = complex of NFKB/RELA heterodimer, IKBalpha
Followed by: step 131

Step 52. Known transition omitted
Equation: Novel PKC {active} -> PKCepsilon
Where:
  PKCepsilon: any of PRKCE
Followed by: step 53

Step 53. State transition
Equation: PKCepsilon -> PKCepsilon {active}
Followed by: step 119, step 57, step 102, step 65, step 104

Step 54. Known transition omitted
Equation: SRC @Galphaq {active} -> Complex (HBEGF/EGFR)
Where:
  Complex (HBEGF/EGFR) = complex of 2 EGFR, HBEGF {active}
  EGFR (as a complex) = complex of EGFR
Followed by: step 114, step 105

Step 55. Known transition omitted
Equation: Novel PKC {active} -> PKC {active}
Followed by: step 180, step 57, step 107, step 102, step 104, step 59, step 58, step 60

Step 56. Known transition omitted
Equation: Conventional PKC {active} -> PKC {active}
Followed by: step 180, step 57, step 107, step 102, step 104, step 59, step 58, step 60

Step 57. State transition
Equation: PRKD1 -> PRKD1 {active}
Catalysed by: PKCepsilon {active} | PKCtheta {active} | PKC {active} | PKCdelta {active}
Where:
  PRKD1: any of PRKD1
Followed by: step 131

Step 58. State transition
Equation: MMP3 -> MMP3 {active}
Catalysed by: PKC {active}
Where:
  MMP3: any of MMP3
Followed by: step 286

Step 59. State transition
Equation: YES1 -> YES1 {active}
Catalysed by: PKC {active}
Where:
  YES1: any of YES1

Step 60. State transition
Equation: CCK1R (active) -> CCK1R (inactive)
Catalysed by: PKC {active}
Where:
  CCK1R (inactive) = complex of CCK {active}, CCK1R

Step 61. State transition
Equation: IRS1 -> IRS1
Catalysed by: SRC @Galphaq {active}
Where:
  IRS1: any of IRS1
Followed by: step 117, step 62

Step 62. Known transition omitted
Equation: IRS1 -> IRS1

Step 63. Known transition omitted
Equation: Novel PKC {active} -> PKCeta
Where:
  PKCeta: any of PRKCH
Followed by: step 64

Step 64. State transition
Equation: PKCeta -> PKCeta {active}
Followed by: step 65

Step 65. State transition
Equation: PRKD2 -> PRKD2
Catalysed by: PKCepsilon {active} | PKCeta {active} | PKCalpha {active}
Where:
  PRKD2: any of PRKD2
Followed by: step 66

Step 66. Transport
Equation: PRKD2 -> PRKD2
Followed by: step 67

Step 67. State transition
Equation: PRKD2 -> PRKD2 {active}
Catalysed by: CK1delta/epsilon
Where:
  CK1delta/epsilon: any of CSNK1E, CSNK1D
Followed by: step 68

Step 68. State transition
Equation: HDAC7 -> HDAC7
Catalysed by: PRKD2 {active}
Where:
  HDAC7: any of HDAC7
Followed by: step 69

Step 69. Transport
Equation: HDAC7 -> HDAC7

Step 70. Known transition omitted
Equation: Conventional PKC {active} -> PKCbeta
Where:
  PKCbeta: any of PRKCB
Followed by: step 71

Step 71. State transition
Equation: PKCbeta -> PKCbeta {active}

Step 72. Known transition omitted
Equation: SRC @Galphaq {active} -> p62 SRC {active}
Where:
  p62 SRC: any of SRC

Step 73. State transition
Equation: LYN -> LYN {active}
Catalysed by: Conventional PKC {active}
Where:
  LYN: any of LYN

Step 74. State transition
Equation: SRC @Galphaq {active} -> SRC @Galphaq
Catalysed by: CSK
Where:
  CSK: any of CSK

Step 75. Known transition omitted
Equation: SRC @Galphaq {active} -> p54 SRC {active}
Where:
  p54 SRC: any of SRC

Step 76. State transition
Equation: Galpha q complex -> LARG
Followed by: step 129

Step 77. State transition
Equation: JAK2 -> JAK2 {active}
Catalysed by: Galpha q complex
Where:
  JAK2: any of JAK2
Followed by: step 229, step 78, Migration

Step 78. State transition
Equation: STAT3 -> STAT3 {active}
Catalysed by: JAK2 {active}
Where:
  STAT3: any of STAT3
Followed by: step 79

Step 79. State transition
Equation: STAT3 {active} -> 2 STAT3 {active}
Where:
  STAT3 {active} (as a complex) = complex of STAT3 {active}
Followed by: step 80, Migration

Step 80. Transport
Equation: 2 STAT3 {active} -> 2 STAT3 {active}

Step 81. Dissociation
Equation: GTP + Galpha/sbeta/gamma -> GDP + Gbeta/gamma + GalphaS
Catalysed by: CCK1R {active}
Where:
  Galpha/sbeta/gamma = complex of Gbeta/gamma, GDP, GalphaS
  GalphaS (as a complex) = complex of GalphaS, GTP
Followed by: step 82

Step 82. State transition
Equation: Adenylate cyclase -> Adenylate cyclase {active}
Catalysed by: GalphaS
Where:
  Adenylate cyclase: any of ADCY1
Followed by: step 83

Step 83. State transition
Equation: ATP -> cAMP
Catalysed by: Adenylate cyclase {active}
Followed by: step 266, step 84, step 268

Step 84. State transition
Equation: cAMP -> s785
Catalysed by: PDE
Where:
  PDE: any of PDE1A

Step 85. Dissociation
Equation: GTP + Galpha13beta/gamma -> Galpha13 + GDP + Gbeta/gamma
Catalysed by: CCK1R {active}
Where:
  Galpha13beta/gamma = complex of Galpha13, Gbeta/gamma, GDP
  Galpha13 (as a complex) = complex of GTP, Galpha13
Followed by: step 129, step 86

Step 86. State transition
Equation: RAC1-GDP + GTP -> GDP + RAC1-GTP {active}
Catalysed by: GEF | Galpha13 | CCK2R {active} | Galpha q complex
Where:
  RAC1-GDP: any of RAC1
  RAC1-GTP: any of RAC1
Followed by: step 176, step 87

Step 87. State transition
Equation: RAC1-GTP {active} -> RAC1-GDP + Pi
Catalysed by: RGS2 | GAP
Followed by: step 86

Step 88. State transition
Equation: SHP-2 -> SHP-2 {active}
Catalysed by: CCK1R {active}
Followed by: step 97, step 89

Step 89. State transition
Equation: NOS1 -> NOS1 {active}
Catalysed by: SHP-2 {active}
Where:
  NOS1: any of NOS1
Followed by: step 90

Step 90. State transition
Equation: L-Arg -> L-Citrulline + NO
Catalysed by: NOS1 {active}
Followed by: step 91, Regeneration hypoplasia

Step 91. State transition
Equation: Guanylate cyclase -> Guanylate cyclase {active}
Positive regulators: NO
Where:
  Guanylate cyclase: any of GUCY2D
Followed by: step 96, step 92

Step 92. State transition
Equation: GMP -> cGMP
Catalysed by: Guanylate cyclase {active}
Followed by: step 93

Step 93. State transition
Equation: CD38 -> CD38 {active}
Positive regulators: cGMP
Where:
  CD38: any of CD38
Followed by: step 94

Step 94. State transition
Equation: NAD+ -> cADPR
Catalysed by: CD38 {active}
Inhibitors (-): Glucose
Followed by: step 95

Step 95. State transition
Equation: RYR1/2/3 -> RYR1/2/3 {active}
Catalysed by: Caffeine | FK506 | Ca2+ | cADPR
Inhibitors (-): AA
Where:
  RYR1/2/3: any of RYR2, RYR3, RYR1
Followed by: step 319

Step 96. State transition
Equation: cGK 1 -> cGK 1 {active}
Catalysed by: Guanylate cyclase {active}
Where:
  cGK 1: any of PRKG1

Step 97. Unknown transition
Equation: SHP-2 {active} -> AKT1-PIP3 {form 1}
Where:
  AKT1-PIP3 {form 1} = complex of PI3,4,5-P3, AKT1 {active}
  AKT1: any of AKT1

Step 98. State transition
Equation: CCK {active} -> s855

Step 99. State transition
Equation: FAK2 -> FAK2 {active}
Catalysed by: Ca2+
Followed by: step 109

Step 100. State transition
Equation: SHC -> SHC1
Where:
  SHC1: any of SHC1
Followed by: step 101, step 106, step 105, step 103

Step 101. Known transition omitted
Equation: SHC1 -> p52 SHC1
Where:
  p52 SHC1: any of SHC1
Followed by: step 102

Step 102. State transition
Equation: p52 SHC1 -> p52 SHC1 {active}
Catalysed by: PKC {active} | SRC @Galphaq {active} | PKCalpha {active} | PKCepsilon {active} | PKCdelta {active}
Followed by: step 118

Step 103. Known transition omitted
Equation: SHC1 -> p46 SHC1
Where:
  p46 SHC1: any of SHC1
Followed by: step 104

Step 104. State transition
Equation: p46 SHC1 -> p46 SHC1 {active}
Catalysed by: SRC @Galphaq {active} | PKCepsilon {active} | PKCdelta {active} | PKCalpha {active} | PKC {active}
Followed by: step 116

Step 105. State transition
Equation: SHC1 -> SHC1 @EGFR
Catalysed by: Complex (HBEGF/EGFR)
Where:
  SHC1 @EGFR: any of SHC1
Followed by: step 115

Step 106. Known transition omitted
Equation: SHC1 -> p66 SHC1
Where:
  p66 SHC1: any of SHC1
Followed by: step 107

Step 107. State transition
Equation: p66 SHC1 -> p66 SHC1 {active}
Catalysed by: PKC {active} | SRC @Galphaq {active}

Step 108. State transition
Equation: FAK2 -> FAK2 {active}
Catalysed by: FAK2
Followed by: step 109

Step 109. Heterodimer association
Equation: FAK2 {active} + SRC @Galphaq {active} -> FAK2-SRC complex
Where:
  FAK2-SRC complex = complex of FAK2 {active}, SRC @Galphaq {active}
Followed by: step 110

Step 110. State transition
Equation: FAK2-SRC complex -> FAK2-SRC complex
Catalysed by: FAK2-SRC complex
Followed by: step 111, step 112, Migration, Survival, Proliferation

Step 111. Heterodimer association
Equation: FAK2-SRC complex + GRB2 -> FAK2-SRC-GRB2 complex
Where:
  GRB2: any of GRB2
  FAK2-SRC-GRB2 complex = complex of FAK2 {active}, GRB2, SRC @Galphaq {active}
Followed by: step 121

Step 112. Heterodimer association
Equation: FAK2-SRC complex + CRK -> FAK2-SRC-CRK complex
Where:
  CRK: any of CRK
  FAK2-SRC-CRK complex = complex of FAK2 {active}, CRK, SRC @Galphaq {active}
Followed by: step 121

Step 113. Heterodimer association
Equation: GRB2 + SOS1 -> Complex (GRB2/SOS1) {form 1}
Where:
  SOS1: any of SOS1
  Complex (GRB2/SOS1) {form 1} = complex of GRB2, SOS1
Followed by: step 116, step 114, step 117, step 118

Step 114. Transport
Equation: Complex (GRB2/SOS1) {form 1} -> Complex (GRB2/SOS1) {form 2}
Catalysed by: Complex (HBEGF/EGFR)
Where:
  Complex (GRB2/SOS1) {form 2} = complex of GRB2 @EGFR, SOS1 {active}
Followed by: step 115

Step 115. Heterodimer association
Equation: Complex (GRB2/SOS1) {form 2} + SHC1 @EGFR -> SHC1-GRB2-SOS1
Where:
  SHC1-GRB2-SOS1 = complex of SOS1 {active}, SHC1 @EGFR, GRB2 @EGFR
Followed by: step 121

Step 116. Heterodimer association
Equation: Complex (GRB2/SOS1) {form 1} + p46 SHC1 {active} -> p46SHC1-GRB2-SOS1
Where:
  p46SHC1-GRB2-SOS1 = complex of GRB2, SOS1 {active}, p46 SHC1 {active}
Followed by: step 121

Step 117. Heterodimer association
Equation: IRS1 + Complex (GRB2/SOS1) {form 1} -> IRS-1-GRB2-SOS1
Where:
  IRS-1-GRB2-SOS1 = complex of GRB2, IRS1, SOS1 {active}
Followed by: step 119

Step 118. Heterodimer association
Equation: p52 SHC1 {active} + Complex (GRB2/SOS1) {form 1} -> p52SHC1-GRB2-SOS1
Where:
  p52SHC1-GRB2-SOS1 = complex of GRB2, SOS1 {active}, p52 SHC1 {active}
Followed by: step 119

Step 119. State transition
Equation: GTP + HRAS-GDP -> HRAS-GTP + GDP
Catalysed by: p52SHC1-GRB2-SOS1 | PKCepsilon {active} | IRS-1-GRB2-SOS1
Where:
  HRAS-GDP = complex of HRAS, GDP
  HRAS-GTP = complex of HRAS, GTP
Followed by: step 180, step 185, step 129, step 120, step 178, step 136, step 187, step 174, step 122

Step 120. State transition
Equation: HRAS-GTP -> Pi + HRAS-GDP
Followed by: step 119, step 121

Step 121. State transition
Equation: HRAS-GDP -> HRAS-GTP
Catalysed by: p46SHC1-GRB2-SOS1 | SHC1-GRB2-SOS1 | FAK2-SRC-CRK complex | FAK2-SRC-GRB2 complex
Followed by: step 180, step 185, step 129, step 120, step 178, step 136, step 187, step 174, step 122

Step 122. Dissociation
Equation: c-RAF/14-3-3 complex -> 14-3-3 beta/alpha + RAF1
Catalysed by: HRAS-GTP
Where:
  c-RAF/14-3-3 complex = complex of RAF1, 14-3-3 beta/alpha
  RAF1: any of RAF1
  14-3-3 beta/alpha: any of YWHAB
Followed by: step 124, step 123

Step 123. Heterodimer association
Equation: RAF1 + 14-3-3 beta/alpha -> c-RAF/14-3-3 complex
Followed by: step 122

Step 124. State transition
Equation: RAF1 -> RAF1
Positive regulators: 14-3-3 beta/alpha
Followed by: step 125

Step 125. State transition
Equation: RAF1 -> RAF1
Catalysed by: CNKSR1
Where:
  CNKSR1: any of CNKSR1
Followed by: step 126, step 127

Step 126. State transition
Equation: RAF1 -> RAF1
Catalysed by: PAK
Where:
  PAK: any of PAK1
Followed by: step 128

Step 127. State transition
Equation: RAF1 -> RAF1
Catalysed by: SRC {active}
Where:
  SRC: any of SRC
Followed by: step 128

Step 128. State transition
Equation: RAF1 -> RAF1 {active}
Catalysed by: S/T kinase(s)
Followed by: step 182, step 183, step 188

Step 129. State transition
Equation: GTP + RHOA-GDP -> GDP + RHOA-GTP {active}
Catalysed by: Galpha13 | HRAS-GTP | LARG
Where:
  RHOA-GDP: any of RHOA
  RHOA-GTP: any of RHOA
Followed by: step 201, step 133, step 272, step 130, step 131, step 135

Step 130. State transition
Equation: RHOA-GTP {active} -> Pi + RHOA-GDP
Catalysed by: GAP | ARHGAP4
Where:
  ARHGAP4: any of ARHGAP4
Followed by: step 129

Step 131. Dissociation
Equation: NFKB1-RELA-IKB complex -> IKBalpha + NFKB/RELA heterodimer {active}
Catalysed by: PRKD1 {active} | RHOA-GTP {active}
Inhibitors (-): PKCalpha {active}
Where:
  NFKB/RELA heterodimer {active} = complex of RELA (p65), NFKB1 (p50)
Followed by: step 132, step 162

Step 132. State transition
Equation: IKBalpha -> (degraded)

Step 133. State transition
Equation: ROCK1 -> ROCK1 {active}
Catalysed by: RHOA-GTP {active}
Where:
  ROCK1: any of ROCK1
Followed by: step 134

Step 134. Known transition omitted
Equation: ROCK1 {active} -> BCL2L1 {active}
Where:
  BCL2L1: any of BCL2L1
Followed by: step 255, step 352

Step 135. Unknown transition
Equation: RHOA-GTP {active} -> AKT1-PIP3 {form 1}

Step 136. State transition
Equation: MAP3K11 -> MAP3K11
Catalysed by: HRAS-GTP
Where:
  MAP3K11: any of MAP3K11
Followed by: step 137, step 150

Step 137. State transition
Equation: MAP2K6 -> MAP2K6 {active}
Catalysed by: MAP3K11
Where:
  MAP2K6: any of MAP2K6
Followed by: step 138

Step 138. State transition
Equation: p38MAPK -> p38MAPK {active}
Catalysed by: CCK1R {active} | MAP2K6 {active}
Where:
  p38MAPK: any of MAPK14
Followed by: step 152, step 148, step 143, step 146, step 149, step 139

Step 139. Transcription
Product: HuR (RNA)
Template: HuR (DNA)
Regulated by: p38MAPK {active}
Where:
  HuR (DNA): genes of PANTHER subfamilies PTHR10352:SF13
Followed by: step 140

Step 140. Transport
Equation: HuR (RNA) -> HuR (RNA)
Followed by: step 141

Step 141. Translation
Product: HuR
Template: HuR (RNA)
Where:
  HuR: any of ELAVL1
Followed by: step 142

Step 142. State transition
Equation: HuR -> HuR {active}
Catalysed by: PKCalpha
Followed by: step 281, step 165

Step 143. Transcription
Product: uPA (RNA)
Template: uPA (DNA)
Regulated by: p38MAPK {active}
Where:
  uPA (DNA): genes of PANTHER subfamilies PTHR24264:SF38
Followed by: step 144

Step 144. Transport
Equation: uPA (RNA) -> uPA (RNA)
Followed by: step 145

Step 145. Translation
Product: uPA
Template: uPA (RNA)
Where:
  uPA: any of PLAU

Step 146. State transition
Equation: MAPKAP-K2 -> MAPKAP-K2 {active}
Catalysed by: p38MAPK {active}
Where:
  MAPKAP-K2: any of MAPK14
Followed by: step 147

Step 147. State transition
Equation: HSP27 -> HSP27
Catalysed by: MAPKAP-K2 {active}
Where:
  HSP27: any of HSPB1

Step 148. Unknown transition
Equation: p38MAPK {active} -> AKT1-PIP3 {form 1}

Step 149. State transition
Equation: MEF2 -> MEF2 {active}
Catalysed by: MAPK7 {active} | p38MAPK {active}
Where:
  MEF2: any of MEF2D

Step 150. State transition
Equation: MAP2K4 -> MAP2K4 {active}
Catalysed by: MAP3K11
Where:
  MAP2K4: any of MAP2K4
Followed by: step 151

Step 151. State transition
Equation: MAPK8-10 -> MAPK8-10 {active}
Catalysed by: MAP2K4 {active} | CCK1R {active}
Where:
  MAPK8-10: any of MAPK9, MAPK8, MAPK10
Followed by: step 152, step 159, step 162

Step 152. State transition
Equation: ATF2 -> ATF2 {active}
Catalysed by: MAPK8-10 {active} | p38MAPK {active}
Where:
  ATF2: any of ATF2
Followed by: step 153

Step 153. State transition
Equation: ATF2 {active} -> 2 ATF2 {active}
Where:
  ATF2 {active} (as a complex) = complex of ATF2 {active}
Followed by: step 154

Step 154. Transport
Equation: 2 ATF2 {active} -> 2 ATF2 {active}
Followed by: step 155

Step 155. Heterodimer association
Equation: JUN {active} + 2 ATF2 {active} -> JUN+ATF2
Where:
  JUN: any of JUN
  JUN+ATF2 = complex of JUN {active}, ATF2 {active}
Followed by: step 156

Step 156. Transcription
Product: JUN (RNA)
Template: JUN (DNA)
Regulated by: JUN+ATF2
Where:
  JUN (DNA): genes of PANTHER subfamilies PTHR11462:SF8
Followed by: step 157

Step 157. Transport
Equation: JUN (RNA) -> JUN (RNA)
Followed by: step 158

Step 158. Known transition omitted
Equation: JUN (RNA) -> JUN
Followed by: step 161, step 159

Step 159. State transition
Equation: JUN -> JUN {active}
Catalysed by: MAPK8-10 {active}
Followed by: step 160

Step 160. Transport
Equation: JUN {active} -> JUN {active}
Followed by: step 155, step 278, step 244

Step 161. State transition
Equation: JUN -> s1787

Step 162. Transport
Equation: NFKB/RELA heterodimer {active} -> NFKB1/RELA heterodimer {active}
Catalysed by: MAPK8-10 {active}
Where:
  NFKB1/RELA heterodimer {active} = complex of RELA (p65), NFKB1 (p50)
Followed by: step 167, step 303, step 305, step 169, step 171, step 173, step 307, step 270, step 163, step 278, step 172

Step 163. Transcription
Product: IL8 (RNA)
Template: IL8 (DNA)
Regulated by: NFKB1/RELA heterodimer {active}
Where:
  IL8 (DNA): genes of PANTHER subfamilies PTHR12015:SF198
Followed by: step 164

Step 164. Transport
Equation: IL8 (RNA) -> IL8 (RNA)
Followed by: step 165

Step 165. Heterodimer association
Equation: HuR {active} + IL8 (RNA) -> HuR-IL8
Where:
  HuR-IL8 = complex of HuR, IL8 (RNA)
Followed by: step 166

Step 166. Known transition omitted
Equation: HuR-IL8 -> IL8
Where:
  IL8: any of CXCL8
Followed by: Inflammatory response

Step 167. Transcription
Product: MOB1 (RNA)
Template: MOB1 (DNA)
Regulated by: NFKB1/RELA heterodimer {active}
Where:
  MOB1 (DNA): genes of PANTHER subfamilies PTHR22599:SF30
Followed by: step 168

Step 168. Transport
Equation: MOB1 (RNA) -> MOB1 (RNA)

Step 169. Transcription
Product: CALCA (RNA)
Template: CALCA (DNA)
Regulated by: NFKB1/RELA heterodimer {active}
Where:
  CALCA (DNA): genes of PANTHER subfamilies PTHR10505:SF18
Followed by: step 170

Step 170. Transport
Equation: CALCA (RNA) -> CALCA (RNA)

Step 171. State transition
Equation: NFKB1/RELA heterodimer {active} -> BIRC2 (DNA)
Where:
  BIRC2 (DNA): genes of PANTHER subfamilies PTHR10044:SF79
Followed by: Anti-apoptosis

Step 172. State transition
Equation: NFKB1/RELA heterodimer {active} -> BIRC3 (DNA)
Where:
  BIRC3 (DNA): genes of PANTHER subfamilies PTHR10044:SF178
Followed by: Anti-apoptosis

Step 173. Transcription
Product: CXCL1 (RNA)
Template: CXCL1 (DNA)
Regulated by: NFKB1/RELA heterodimer {active}
Where:
  CXCL1 (DNA): genes of PANTHER subfamilies PTHR12015:SF192

Step 174. State transition
Equation: CDC42-GDP + GTP -> GDP + CDC42-GTP {active}
Catalysed by: CCK2R {active} | HRAS-GTP | GEF
Where:
  CDC42-GDP: any of CDC42
  CDC42-GTP: any of CDC42
Followed by: step 176, step 175, step 177

Step 175. State transition
Equation: CDC42-GTP {active} -> Pi + CDC42-GDP
Catalysed by: GAP
Followed by: step 174

Step 176. State transition
Equation: PAK1 -> PAK1 {active}
Positive regulators: RAC1-GTP {active} | CDC42-GTP {active}
Where:
  PAK1: any of PAK1
Followed by: step 239, step 252, step 241, step 350, step 352, step 233, step 310, step 248, step 231

Step 177. Unknown transition
Equation: CDC42-GTP {active} -> AKT1-PIP3 {form 1}

Step 178. Unknown transition
Equation: HRAS-GTP -> AKT1-PIP3 {form 1}

Step 179. Known transition omitted
Equation: RAF -> c-RAF / RAF1
Where:
  c-RAF / RAF1: any of RAF1
Followed by: step 180

Step 180. State transition
Equation: c-RAF / RAF1 -> c-RAF / RAF1 {active}
Catalysed by: HRAS-GTP | PKC {active}
Followed by: step 181

Step 181. Known transition omitted
Equation: c-RAF / RAF1 {active} -> RAF1 {active}
Followed by: step 182, step 183, step 188

Step 182. State transition
Equation: MAP2K2 -> MAP2K2 {active}
Catalysed by: RAF1 {active}
Where:
  MAP2K2: any of MAP2K2
Followed by: step 189, step 190

Step 183. State transition
Equation: RAF1 {active} -> RAF1
Catalysed by: AKT1-PIP3 {form 1}

Step 184. Known transition omitted
Equation: RAF -> B-Raf
Where:
  B-Raf: any of BRAF
Followed by: step 185

Step 185. State transition
Equation: B-Raf -> B-Raf {active}
Catalysed by: HRAS-GTP
Followed by: step 188

Step 186. Known transition omitted
Equation: RAF -> A-Raf
Where:
  A-Raf: any of ARAF
Followed by: step 187

Step 187. State transition
Equation: A-Raf -> A-Raf {active}
Catalysed by: PKCtheta {active} | HRAS-GTP
Followed by: step 188

Step 188. State transition
Equation: MAP2K1 -> MAP2K1 {active}
Catalysed by: RAF1 {active} | B-Raf {active} | A-Raf {active}
Where:
  MAP2K1: any of MAP2K1
Followed by: step 189, step 190

Step 189. State transition
Equation: MAPK3 -> MAPK3
Catalysed by: MAP2K2 {active} | MAP2K1 {active}
Where:
  MAPK3: any of MAPK3
Followed by: step 191

Step 190. State transition
Equation: MAPK1 -> MAPK1
Catalysed by: MAP2K2 {active} | MAP2K1 {active}
Where:
  MAPK1: any of MAPK1
Followed by: step 191

Step 191. Heterodimer association
Equation: MAPK3 + MAPK1 -> MAPK1/3 {active}
Where:
  MAPK1/3: any of MAPK1, MAPK3
Followed by: step 194, step 275, step 213, step 216, step 192

Step 192. State transition
Equation: RSK1/2 -> RSK1/2
Catalysed by: MAPK1/3 {active}
Where:
  RSK1/2: any of RPS6KA3, RPS6KA1
Followed by: step 193

Step 193. State transition
Equation: RSK1/2 -> RSK1/2
Catalysed by: RSK1/2
Followed by: step 219

Step 194. State transition
Equation: MAPK1/3 {active} -> 2 MAPK1/3 {active}
Where:
  MAPK1/3 {active} (as a complex) = complex of MAPK1/3 {active}
Followed by: step 195

Step 195. Transport
Equation: 2 MAPK1/3 {active} -> 2 MAPK1/3 {active}
Followed by: step 199, step 200, step 208, step 212, step 205, step 198, step 196, step 210

Step 196. State transition
Equation: ELK1 -> ELK1 {active}
Catalysed by: MAPK1/3 {active}
Where:
  ELK1: any of ELK1
Followed by: step 224, step 272, step 197

Step 197. State transition
Equation: ELK1 {active} -> ELK1
Catalysed by: PP2B
Followed by: step 196

Step 198. State transition
Equation: SAP1 -> SAP1 {active}
Catalysed by: MAPK1/3 {active}
Where:
  SAP1: any of ELK4
Followed by: step 272

Step 199. State transition
Equation: SP1 -> SP1 {active}
Catalysed by: MAPK1/3 {active}
Where:
  SP1: any of SP1
Followed by: step 312, step 201, step 315, step 294

Step 200. State transition
Equation: SP3 -> SP3 {active}
Catalysed by: MAPK1/3 {active}
Where:
  SP3: any of SP3
Followed by: step 201, step 203

Step 201. Transcription
Product: REG1A (RNA)
Template: REG1A (DNA)
Regulated by: RHOA-GTP {active} | SP3 {active} | SP1 {active}
Where:
  REG1A (DNA): genes of PANTHER subfamilies PTHR22803:SF131
Followed by: step 202

Step 202. Transport
Equation: REG1A (RNA) -> REG1A (RNA)
Followed by: Gastric mucosa differentiation

Step 203. Transcription
Product: TFF1 (RNA)
Template: TFF1 (DNA)
Regulated by: SP3 {active}
Where:
  TFF1 (DNA): genes of PANTHER subfamilies PTHR13826:SF18
Followed by: step 204

Step 204. Transport
Equation: TFF1 (RNA) -> TFF1 (RNA)
Followed by: Gastric mucosa differentiation

Step 205. State transition
Equation: ACAT1 (DNA) -> ACAT1 (RNA)
Catalysed by: MAPK1/3 {active}
Where:
  ACAT1 (DNA): genes of PANTHER subfamilies PTHR18919:SF156
Followed by: step 206

Step 206. Transport
Equation: ACAT1 (RNA) -> ACAT1 (RNA)
Followed by: step 207

Step 207. State transition
Equation: CETP -> CETP {active}
Catalysed by: ACAT1 (RNA)
Where:
  CETP: any of CETP
Followed by: Cell growth and proliferation

Step 208. Transcription
Product: PAI1 (RNA)
Template: PAI1 (DNA)
Regulated by: MAPK1/3 {active}
Where:
  PAI1 (DNA): genes of PANTHER subfamilies PTHR11461:SF49
Followed by: step 209

Step 209. Transport
Equation: PAI1 (RNA) -> PAI1 (RNA)
Followed by: Migration

Step 210. Transcription
Product: TFF2 (RNA)
Template: TFF2 (DNA)
Regulated by: MAPK1/3 {active}
Where:
  TFF2 (DNA): genes of PANTHER subfamilies PTHR13826:SF17
Followed by: step 211

Step 211. Transport
Equation: TFF2 (RNA) -> TFF2 (RNA)
Followed by: Gastric mucosa differentiation

Step 212. State transition
Equation: 2 MAPK1/3 {active} -> 2 MAPK1/3
Catalysed by: MKP
Where:
  MAPK1/3 (as a complex) = complex of MAPK1/3

Step 213. State transition
Equation: EGR1 -> EGR1 {active}
Catalysed by: MAPK1/3 {active}
Where:
  EGR1: any of EGR1
Followed by: step 214

Step 214. Transport
Equation: EGR1 {active} -> EGR1 {active}
Followed by: step 215, step 315

Step 215. Transcription
Product: GCG (RNA)
Template: GCG (DNA)
Regulated by: EGR1 {active}
Where:
  GCG (DNA): any of Pro-glucagon

Step 216. State transition
Equation: PPARgamma -> PPARgamma
Catalysed by: MAPK1/3 {active}
Where:
  PPARgamma: any of PPARG
Followed by: step 217

Step 217. State transition
Equation: PPARgamma -> s1447

Step 218. State transition
Equation: PDPK1 -> PDPK1 {active}
Catalysed by: PDPK1
Where:
  PDPK1: any of PDPK1
Followed by: step 219

Step 219. State transition
Equation: RSK1/2 -> RSK1/2 {active}
Catalysed by: PDPK1 {active}
Followed by: step 220

Step 220. State transition
Equation: RSK1/2 {active} -> RSK1/2 {active}
Catalysed by: RSK1/2 {active}
Followed by: step 221

Step 221. Transport
Equation: RSK1/2 {active} -> RSK1/2 {active}
Followed by: step 222, step 270

Step 222. State transition
Equation: SRF -> SRF
Catalysed by: RSK1/2 {active}
Where:
  SRF: any of SRF
Followed by: step 223

Step 223. State transition
Equation: SRF -> 2 SRF {active}
Where:
  SRF {active} (as a complex) = complex of SRF {active}
Followed by: step 224, step 272

Step 224. Transcription
Product: MCL1 (RNA)
Template: MCL1 (DNA)
Regulated by: SRF {active} | ELK1 {active}
Where:
  MCL1 (DNA): genes of PANTHER subfamilies PTHR11256:SF46
Followed by: step 225

Step 225. Transport
Equation: MCL1 (RNA) -> MCL1 (RNA)
Followed by: step 226

Step 226. Known transition omitted
Equation: MCL1 (RNA) -> MCL1 {active}
Followed by: step 351

Step 227. State transition
Equation: FAK1 -> FAK1
Catalysed by: FAK1
Where:
  FAK1: any of PTK2
Followed by: step 228

Step 228. Heterodimer association
Equation: p60 SRC {active} + FAK1 -> FAK1-SRC complex
Where:
  FAK1-SRC complex = complex of p60 SRC {active}, FAK1 {active}
Followed by: step 261, step 263, step 229, step 262, Migration

Step 229. Heterodimer association
Equation: p85 + p110 -> PI3K Class I
Catalysed by: FAK1-SRC complex | JAK2 {active}
Inhibitors (-): Wortmannin
Where:
  p85: any of PIK3R1
  p110: any of PIK3CB
  PI3K Class I = complex of p85, p110
Followed by: step 230, step 260, step 256, step 258, Migration

Step 230. State transition
Equation: PAK1 -> PAK1 {active}
Catalysed by: PI3K Class I
Followed by: step 239, step 252, step 241, step 350, step 352, step 233, step 310, step 248, step 231

Step 231. State transition
Equation: GSK3beta -> GSK3beta
Catalysed by: PAK1 {active}
Where:
  GSK3beta: any of GSK3B
Followed by: step 232

Step 232. State transition
Equation: SNAI1 -> SNAI1
Catalysed by: GSK3beta
Where:
  SNAI1: any of SNAI1
Followed by: step 234

Step 233. State transition
Equation: SNAI1 -> SNAI1
Catalysed by: PAK1 {active}
Followed by: step 234

Step 234. Transport
Equation: SNAI1 -> SNAI1
Followed by: step 235, step 244

Step 235. Transcription
Product: E-cadherin (RNA)
Template: E-cadherin (DNA)
Inhibitors (-): SNAI1
Where:
  E-cadherin (DNA): any of Cadherin-1
Followed by: step 236

Step 236. Transport
Equation: E-cadherin (RNA) -> E-cadherin (RNA)
Followed by: step 237

Step 237. Known transition omitted
Equation: E-cadherin (RNA) -> E-cadherin
Where:
  E-cadherin: any of CDH1
Followed by: step 238

Step 238. Heterodimer association
Equation: E-cadherin + beta-catenin -> E-cadherin/beta-catenin
Where:
  beta-catenin: any of CTNNB1
  E-cadherin/beta-catenin = complex of E-cadherin, beta-catenin
Followed by: step 239

Step 239. Dissociation
Equation: E-cadherin/beta-catenin -> E-cadherin + beta-catenin
Catalysed by: PAK1 {active}
Followed by: step 238, step 240

Step 240. State transition
Equation: beta-catenin -> beta-catenin
Catalysed by: CK1
Where:
  CK1: any of CSNK1A1
Followed by: step 241, step 246

Step 241. Transport
Equation: beta-catenin -> beta-catenin
Positive regulators: PAK1 {active}
Followed by: step 242, step 244

Step 242. Heterodimer association
Equation: TCF7L2 + beta-catenin -> beta-catenin/TCF-4
Where:
  TCF7L2: any of TCF4
  beta-catenin/TCF-4 = complex of TCF7L2 {active}, beta-catenin
Followed by: step 243, step 310

Step 243. Transcription
Product: MYC (RNA)
Template: MYC (DNA)
Regulated by: beta-catenin/TCF-4
Where:
  MYC (DNA): genes of PANTHER subfamilies PTHR45851:SF1

Step 244. Transcription
Product: MMP7 (RNA)
Template: MMP7 (DNA)
Regulated by: beta-catenin | JUN {active} | SNAI1
Where:
  MMP7 (DNA): genes of PANTHER subfamilies PTHR10201:SF143
Followed by: step 245

Step 245. Transport
Equation: MMP7 (RNA) -> MMP7 (RNA)
Followed by: Migration

Step 246. State transition
Equation: beta-catenin -> beta-catenin
Catalysed by: GSK3beta
Followed by: step 247

Step 247. State transition
Equation: beta-catenin -> (degraded)

Step 248. State transition
Equation: BAD/BCL2 heterodimer {active} -> BAD/BCL2 heterodimer
Catalysed by: AKT1-PIP3 {form 1} | PAK1 {active}
Where:
  BAD/BCL2 heterodimer {active} = complex of BCL2, BAD
  BCL2: any of BCL2
  BAD: any of BAD
  BAD/BCL2 heterodimer = complex of BCL2, BAD
Followed by: step 249

Step 249. Dissociation
Equation: BAD/BCL2 heterodimer -> BAD + BCL2 {active}
Followed by: step 250, step 348

Step 250. Known transition omitted
Equation: BCL2 {active} -> BCL2 {active}
Followed by: step 350, step 251

Step 251. Heterodimer association
Equation: BCL2 {active} + BAD {active} -> BAD/BCL2 heterodimer {active}
Followed by: step 348, step 248

Step 252. State transition
Equation: BAD/BCL2L1 heterodimer {active} -> BAD/BCL2L1 heterodimer
Catalysed by: PAK1 {active} | AKT1-PIP3 {form 1}
Where:
  BAD/BCL2L1 heterodimer {active} = complex of BAD, BCL2L1
  BAD/BCL2L1 heterodimer = complex of BCL2L1, BAD
Followed by: step 253

Step 253. Dissociation
Equation: BAD/BCL2L1 heterodimer -> BCL2L1 {active} + BAD
Followed by: step 348, step 254

Step 254. Known transition omitted
Equation: BCL2L1 {active} -> BCL2L1 {active}
Followed by: step 255, step 352

Step 255. Heterodimer association
Equation: BAD {active} + BCL2L1 {active} -> BAD/BCL2L1 heterodimer {active}
Followed by: step 252, step 348

Step 256. Transcription
Product: ITGAV (RNA)
Template: ITGAV (DNA)
Regulated by: PI3K Class I
Where:
  ITGAV (DNA): genes of PANTHER subfamilies PTHR23220:SF4
Followed by: step 257

Step 257. Translation
Product: ITGAV
Template: ITGAV (RNA)
Where:
  ITGAV: any of ITGAV
Followed by: Adhesion

Step 258. Transcription
Product: ITGB1 (RNA)
Template: ITGB1 (DNA)
Regulated by: PI3K Class I
Where:
  ITGB1 (DNA): genes of PANTHER subfamilies PTHR10082:SF28
Followed by: step 259

Step 259. Translation
Product: ITGB1
Template: ITGB1 (RNA)
Where:
  ITGB1: any of ITGB1
Followed by: Adhesion

Step 260. State transition
Equation: PI3K Class I -> PI3K Class I {active}
Where:
  PI3K Class I {active} = complex of p110, p85

Step 261. State transition
Equation: CAS -> CAS
Catalysed by: FAK1-SRC complex
Where:
  CAS: any of BCAR1
Followed by: step 262

Step 262. Heterodimer association
Equation: CAS + CRK -> CAS-CRK complex
Catalysed by: FAK1-SRC complex
Where:
  CAS-CRK complex = complex of CRK, CAS
Followed by: Migration

Step 263. State transition
Equation: FAK1-SRC complex -> FAK1-SRC-p190GEF complex
Positive regulators: p190RhoGEF
Where:
  FAK1-SRC-p190GEF complex = complex of p190RhoGEF, p60 SRC {active}, FAK1 {active}
  p190RhoGEF: any of ARHGEF28
Followed by: step 264

Step 264. State transition
Equation: Paxillin -> Paxillin {active}
Catalysed by: FAK1-SRC-p190GEF complex
Where:
  Paxillin: any of PXN
Followed by: Migration

Step 265. Known transition omitted
Equation: AKAP -> PKA Holoenzyme I
Where:
  AKAP: any of AKAP1
  PKA Holoenzyme I = complex of PKA-Calpha/beta/gamma, PKA-R1alpha/beta
  PKA-Calpha/beta/gamma: any of PRKACB, PRKACA, PRKACG
Followed by: step 266

Step 266. Dissociation
Equation: cAMP + PKA Holoenzyme I -> PKA-R1 + PKA-Calpha/beta/gamma
Where:
  PKA-R1 = complex of cAMP, PKA-R1alpha/beta
Followed by: step 317, step 269

Step 267. Known transition omitted
Equation: AKAP -> PKA Holoenzyme II
Where:
  PKA Holoenzyme II = complex of PKA-R2alpha/beta, PKA-Calpha/beta/gamma
Followed by: step 268

Step 268. Dissociation
Equation: PKA Holoenzyme II + cAMP -> PKA-Calpha/beta/gamma + PKA-R2
Where:
  PKA-R2 = complex of PKA-R2alpha/beta, cAMP
Followed by: step 317, step 269

Step 269. Transport
Equation: PKA-Calpha/beta/gamma -> PKA-Calpha/beta/gamma {active}
Followed by: step 270

Step 270. State transition
Equation: CREB1 -> CREB1 {active}
Catalysed by: PKA-Calpha/beta/gamma {active} | RSK1/2 {active} | NFKB1/RELA heterodimer {active}
Where:
  CREB1: any of CREB1
Followed by: step 312, step 271, step 296, step 272, step 315, step 310

Step 271. State transition
Equation: ICER -> ICER {active}
Catalysed by: CREB1 {active}
Where:
  ICER: any of CREM
Followed by: step 272, step 310

Step 272. Transcription
Product: FOS (RNA)
Template: FOS (DNA)
Inhibitors (-): ICER {active}
Regulated by: SAP1 {active} | SRF {active} | ELK1 {active} | CREB1 {active} | RHOA-GTP {active}
Where:
  FOS (DNA): genes of PANTHER subfamilies PTHR23351:SF4
Followed by: step 273

Step 273. Transport
Equation: FOS (RNA) -> FOS (RNA)
Followed by: step 274

Step 274. Known transition omitted
Equation: FOS (RNA) -> FOS
Where:
  FOS: any of FOS
Followed by: step 275, step 309

Step 275. State transition
Equation: FOS -> FOS {active}
Catalysed by: MAPK1/3 {active}
Followed by: step 276, step 277

Step 276. State transition
Equation: FOS {active} -> FOS
Catalysed by: PP2A | PP2B
Followed by: step 275, step 309

Step 277. Transport
Equation: FOS {active} -> FOS {active}
Followed by: step 278

Step 278. Heterodimer association
Equation: JUN {active} + FOS {active} -> AP1 (FOS+JUN)
Catalysed by: NFKB1/RELA heterodimer {active}
Where:
  AP1 (FOS+JUN) = complex of JUN {active}, FOS {active}
Followed by: step 303, step 305, step 296, step 279, step 288, step 298, step 307, step 291, step 292, step 293, step 300, step 283

Step 279. Transcription
Product: COX2 (RNA)
Template: COX2 (DNA)
Regulated by: AP1 (FOS+JUN) | MEF2 {active}
Where:
  COX2 (DNA): any of Prostaglandin G_H synthase 2
Followed by: step 280

Step 280. Transport
Equation: COX2 (RNA) -> COX2 (RNA)
Followed by: step 281

Step 281. Heterodimer association
Equation: HuR {active} + COX2 (RNA) -> HuR-COX2
Where:
  HuR-COX2 = complex of HuR, COX2 (RNA)
Followed by: step 282

Step 282. Known transition omitted
Equation: HuR-COX2 -> COX2
Where:
  COX2: any of PTGS2
Followed by: Inflammatory response

Step 283. Transcription
Product: HBEGF (RNA)
Template: HBEGF (DNA)
Regulated by: AP1 (FOS+JUN)
Where:
  HBEGF (DNA): genes of PANTHER subfamilies PTHR10740:SF4
Followed by: step 284

Step 284. Transport
Equation: HBEGF (RNA) -> HBEGF (RNA)
Followed by: step 285

Step 285. Transport
Equation: HBEGF (RNA) -> Pro HBEGF
Where:
  Pro HBEGF: any of HBEGF
Followed by: step 286

Step 286. State transition
Equation: Pro HBEGF -> HBEGF {active}
Catalysed by: MMP3 {active}
Followed by: step 287

Step 287. Known transition omitted
Equation: HBEGF {active} -> HBEGF {active}

Step 288. Transcription
Product: CLU (RNA)
Template: CLU (DNA)
Regulated by: AP1 (FOS+JUN)
Where:
  CLU (DNA): genes of PANTHER subfamilies PTHR10970:SF1
Followed by: step 289

Step 289. Transport
Equation: CLU (RNA) -> CLU (RNA)
Followed by: step 290

Step 290. Translation
Product: CLU
Template: CLU (RNA)
Where:
  CLU: any of CLU
Followed by: Anti-apoptosis

Step 291. State transition
Equation: GAS-REBP2 -> GAS-REBP2 {active}
Catalysed by: AP1 (FOS+JUN)
Followed by: step 294

Step 292. State transition
Equation: GAS-REBP3 -> GAS-REBP3 {active}
Catalysed by: AP1 (FOS+JUN)
Followed by: step 294

Step 293. State transition
Equation: GAS-REBP1 -> GAS-REBP1 {active}
Catalysed by: AP1 (FOS+JUN)
Followed by: step 294

Step 294. Transcription
Product: HDC (RNA)
Template: HDC (DNA)
Inhibitors (-): KLF4
Regulated by: GAS-REBP3 {active} | SP1 {active} | GAS-REBP2 {active} | GAS-REBP1 {active}
Where:
  HDC (DNA): genes of PANTHER subfamilies PTHR11999:SF68
  KLF4: any of KLF4
Followed by: step 295

Step 295. Transport
Equation: HDC (RNA) -> HDC (RNA)
Followed by: Gastric mucosa differentiation

Step 296. Transcription
Product: PAI2 (RNA)
Template: PAI2 (DNA)
Inhibitors (-): MEN1
Regulated by: AP1 (FOS+JUN) | CREB1 {active}
Where:
  PAI2 (DNA): genes of PANTHER subfamilies PTHR11461:SF61
  MEN1: any of MEN1
Followed by: step 297

Step 297. Transport
Equation: PAI2 (RNA) -> PAI2 (RNA)
Followed by: Inflammatory response

Step 298. Transcription
Product: MMP9 (RNA)
Template: MMP9 (DNA)
Inhibitors (-): MEN1
Regulated by: AP1 (FOS+JUN)
Where:
  MMP9 (DNA): any of Matrix metalloproteinase-9
Followed by: step 299

Step 299. Transport
Equation: MMP9 (RNA) -> MMP9 (RNA)
Followed by: Migration

Step 300. Transcription
Product: IEX1 (RNA)
Template: IEX1 (DNA)
Regulated by: AP1 (FOS+JUN)
Where:
  IEX1 (DNA): genes of PANTHER subfamilies PTHR16915:SF0
Followed by: step 301

Name of the pathway: Gastrin_CCK2R_240212
PANTHER Pathway P06959